Glycosaminoglycan biosynthesis - chondroitin sulfate / dermatan sulfate - Homo sapiens (human)
KEGG pathway hsa00532
Organism: Homo sapiens (human) (Eukaryotes > Animals > Mammals > Primates)
Class: Metabolism > Glycan biosynthesis and metabolism

Glycosaminoglycans (GAGs) are linear polysaccharide chains consisting of repeating disaccharide units and form proteglycans by covalently attaching to their core proteins. Chondroitin sulfate (CS) is a glycosaminoglycan with the disaccharide unit of beta-D-galactosamine (GalNAc) and beta-D-glucuronic acid (GlcA), and often modified with ester-linked sulfate at certain positions. Dermatan sulfate (DS) is a modified form of CS, in which a portion of D-glucuronate residues is epimerized to L-iduronates (IdoA). CS and DS are linked to serine residues in core proteins via a linkage tetrasaccharide formed by the transfer of xylose and three more residues. The assembly process of CS is initiated by transferring GalNAc residue to the linkage tetrasaccharide. The polymerization is catalyzed by bifunctional enzymes (chondroitin synthases) possessing both beta 1,3 glucuronosyltransferase and beta 1,4 N-acetylgalactosaminyltransferase activities. Chondroitin polymerization also requires the action of the chondroitin polymerizing factor. There are various O-sulfation patterns in CS and DS, where 4-O sulfation and 6-O sulfation of GalNAc and 2-O-sulfation of the uronic acids (GlcA / IdoA) are mainly found.

## Glycosaminoglycan biosynthesis, linkage tetrasaccharide (module M00057, complete in this genome)
1) [Protein]-L-serine => (Xyl)1 (Ser)1. UDP-D-xylose + [Protein]-L-serine <=> UDP + G00154 (R05925, EC 2.4.2.26). Catalysed by protein xylosyltransferase: XYLT1 (64131), XYLT2 (64132).
2) (Xyl)1 (Ser)1 => (Gal)1 (Xyl)1 (Ser)1. UDP-D-galactose + G00154 <=> UDP + G00155 (R05926, EC 2.4.1.133). Catalysed by xylosylprotein 4-beta-galactosyltransferase: B4GALT7 (11285).
3) (Gal)1 (Xyl)1 (Ser)1 => (Gal)2 (Xyl)1 (Ser)1. UDP-D-galactose + G00155 <=> UDP + G00156 (R05927, EC 2.4.1.134). Catalysed by galactosylxylosylprotein 3-beta-galactosyltransferase: B3GALT6 (126792).
4) (Gal)2 (Xyl)1 (Ser)1 => (Gal)2 (GlcA)1 (Xyl)1 (Ser)1. UDP-D-glucuronate + G00156 <=> UDP + G00157 (R05928, EC 2.4.1.135). Catalysed by galactosylgalactosylxylosylprotein 3-beta-glucuronosyltransferase 3: B3GAT3 (26229).

## Glycosaminoglycan biosynthesis, chondroitin sulfate backbone (module M00058, complete in this genome)
1) (Gal)2 (GlcA)1 (Xyl)1 (Ser)1 => (Gal)2 (GalNAc)1 (GlcA)1 (Xyl)1 (Ser)1. UDP-N-acetyl-D-galactosamine + G00157 <=> UDP + G00158 (R05929, EC 2.4.1.174). Catalysed by chondroitin sulfate N-acetylgalactosaminyltransferase 1/2: CSGALNACT2 (55454), CSGALNACT1 (55790).
2) (Gal)2 (GalNAc)1 (GlcA)1 (Xyl)1 (Ser)1 => (Gal)2 (GalNAc)1 (GlcA)2 (Xyl)1 (Ser)1. UDP-D-glucuronate + G00158 <=> UDP + G00159 (R05931, EC 2.4.1.226). Catalysed by chondroitin polymerizing factor: CHPF (79586); chondroitin polymerizing factor 2: CHPF2 (54480); chondroitin sulfate synthase: CHSY1 (22856), CHSY3 (337876).
3) (Gal)2 (GalNAc)1 (GlcA)2 (Xyl)1 (Ser)1 => (Gal)2 (GalNAc)2 (GlcA)2 (Xyl)1 (Ser)1. UDP-N-acetyl-D-galactosamine + G00159 <=> UDP + G00160 (R05932, EC 2.4.1.175). Catalysed by chondroitin polymerizing factor: CHPF; chondroitin sulfate synthase: CHSY1, CHSY3.

## Further reactions
- Chondroitin <=> Dermatan (R04104, EC 5.1.3.19). Catalysed by chondroitin-glucuronate 5-epimerase: DSE (29940), DSEL (92126).

## Other genes on the map
- UST (10090): uronyl 2-sulfotransferase [K03193; EC 2.8.2.-]
- CHST14 (113189): carbohydrate sulfotransferase 14 [K08105; EC 2.8.2.35]
- CHST13 (166012): carbohydrate sulfotransferase 13 [K07779; EC 2.8.2.5]
- CHST11 (50515): carbohydrate sulfotransferase 11 [K01017; EC 2.8.2.5]
- CHST15 (51363): carbohydrate sulfotransferase 15 [K08106; EC 2.8.2.33]
- CHST12 (55501): carbohydrate sulfotransferase 12 [K04742; EC 2.8.2.5]
- CHST7 (56548): carbohydrate sulfotransferase 7 [K04743; EC 2.8.2.17]
- CHST3 (9469): carbohydrate sulfotransferase 3 [K01020; EC 2.8.2.17]

## Compounds on the reference map, across all species
3'-Phosphoadenylyl sulfate; Adenosine 3',5'-bisphosphate; Chondroitin; Dermatan; [Protein]-L-serine; (Xyl)1 (Ser)1; (Gal)1 (Xyl)1 (Ser)1; (Gal)2 (Xyl)1 (Ser)1; (Gal)2 (GlcA)1 (Xyl)1 (Ser)1; (Gal)2 (GalNAc)1 (GlcA)1 (Xyl)1 (Ser)1; (Gal)2 (GalNAc)1 (GlcA)2 (Xyl)1 (Ser)1; (Gal)2 (GalNAc)2 (GlcA)2 (Xyl)1 (Ser)1

## Modules complete in this genome
- Glycosaminoglycan biosynthesis, linkage tetrasaccharide (M00057)
- Glycosaminoglycan biosynthesis, chondroitin sulfate backbone (M00058)

## Network elements
- Glycosaminoglycan biosynthesis, linkage tetrasaccharide (N01574): Protein-Ser -- XYLT1/2 >> B4GALT7 >> B3GALT6 >> B3GAT3 -> G00157
- Chondroitin sulfate biosynthesis (N01580): G00157 -- CSGALNACT1/2 >> CHSY1/3,CHPF -> Chondroitin -- CHST3/7 -> Chondroitin_6-sulfate
- Dermatan sulfate biosynthesis (N01581): Chondroitin -- DSE -> Dermatan -- CHST14 -> Dermatan_4-sulfate

## Related pathways
- Glycosaminoglycan degradation

## References
- Sugahara K and Kitagawa H. Recent advances in the study of the biosynthesis and functions of sulfated glycosaminoglycans. Curr Opin Struct Biol 10:518-27 (2000) doi:10.1016/S0959-440X(00)00125-1
- Li JP et al. Characterization of the D-glucuronyl C5-epimerase involved in the biosynthesis of heparin and heparan sulfate. J Biol Chem 276:20069-77 (2001) doi:10.1074/jbc.M011783200
- Gotting C et al. Molecular cloning and expression of human UDP-d-Xylose:proteoglycan core protein beta-d-xylosyltransferase and its first isoform XT-II. J Mol Biol 304:517-28 (2000) doi:10.1006/jmbi.2000.4261
- Almeida R et al. Cloning and expression of a proteoglycan UDP-galactose:beta-xylose beta1,4-galactosyltransferase I. A seventh member of the human beta4-galactosyltransferase gene family. J Biol Chem 274:26165-71 (1999) doi:10.1074/jbc.274.37.26165
- Bai X et al. Biosynthesis of the linkage region of glycosaminoglycans: cloning and activity of galactosyltransferase II, the sixth member of the beta 1,3-galactosyltransferase family (beta 3GalT6). J Biol Chem 276:48189-95 (2001) doi:10.1074/jbc.M107339200
- Kitagawa H et al. Molecular cloning and expression of glucuronyltransferase I involved in the biosynthesis of the glycosaminoglycan-protein linkage region of proteoglycans. J Biol Chem 273:6615-8 (1998) PMID:9506957
- Silbert JE and Sugumaran G. Biosynthesis of chondroitin/dermatan sulfate. IUBMB Life 54:177-86 (2002) doi:10.1080/15216540214923
- Izumikawa T et al. Involvement of chondroitin sulfate synthase-3 (chondroitin synthase-2) in chondroitin polymerization through its interaction with chondroitin synthase-1 or chondroitin-polymerizing factor. Biochem J 403:545-52 (2007) doi:10.1042/BJ20061876
- Kitagawa H et al. Molecular cloning of a chondroitin polymerizing factor that cooperates with chondroitin synthase for chondroitin polymerization. J Biol Chem 278:23666-71 (2003) doi:10.1074/jbc.M302493200
- Izumikawa T et al. Chondroitin 4-O-sulfotransferase-1 regulates the chain length of chondroitin sulfate in co-operation with chondroitin N-acetylgalactosaminyltransferase-2. Biochem J 434:321-31 (2011) doi:10.1042/BJ20101456
- Malmstrom A et al. Iduronic Acid in chondroitin/dermatan sulfate: biosynthesis and biological function. J Histochem Cytochem 60:916-25 (2012) doi:10.1369/0022155412459857
- Sugahara K and Mikami T. Chondroitin/dermatan sulfate in the central nervous system. Curr Opin Struct Biol 17:536-45 (2007) doi:10.1016/j.sbi.2007.08.015
- Kusche-Gullberg M and Kjellen L. Sulfotransferases in glycosaminoglycan biosynthesis. Curr Opin Struct Biol 13:605-11 (2003) doi:10.1016/j.sbi.2003.08.002
- Pacheco B et al. Dermatan 4-O-sulfotransferase 1 is pivotal in the formation of iduronic acid blocks in dermatan sulfate. Glycobiology 19:1197-203 (2009) doi:10.1093/glycob/cwp110
- Prabhakar V and Sasisekharan R. The biosynthesis and catabolism of galactosaminoglycans. Adv Pharmacol 53:69-115 (2006) doi:10.1016/S1054-3589(05)53005-9
- Mikami T et al. Specificities of three distinct human chondroitin/dermatan N-acetylgalactosamine 4-O-sulfotransferases demonstrated using partially desulfated dermatan sulfate as an acceptor: implication of differential roles in dermatan sulfate biosynthesis. J Biol Chem 278:36115-27 (2003) doi:10.1074/jbc.M306044200
